MNXR141329: 2,3-didehydroadipoyl-CoA:acetyl-CoA C-didehydroadipoyltransferase (double bond migration)

Reaction: acetyl-CoA (MNXM1104266) + (E)-2,3-didehydroadipoyl-CoA (MNXM739674) = CoA (MNXM727276) + 3-oxo-5,6-didehydrosuberyl-CoA (MNXM735195)
Mass and charge balanced.
Compounds:
- acetyl-CoA (MNXM1104266; chebi:57288), C23H34N7O17P3S, charge -4, SMILES CC(=O)SCCNC(=O)CCNC(=O)[C@H](O)C(C)(C)COP(=O)([O-])OP(=O)([O-])OC[C@H]1O[C@@H](N2C=NC3=C2N=CN=C3N)[C@H](O)[C@@H]1OP(=O)([O-])[O-]
- (E)-2,3-didehydroadipoyl-CoA (MNXM739674; chebi:195329), C27H37N7O19P3S, charge -5, SMILES CC(C)(COP(=O)([O-])OP(=O)([O-])OC[C@H]1O[C@@H](N2C=NC3=C2N=CN=C3N)[C@H](O)[C@@H]1OP(=O)([O-])[O-])[C@@H](O)C(=O)NCCC(=O)NCCSC(=O)/C=C/CCC(=O)[O-]
- CoA (MNXM727276; chebi:57287), C21H32N7O16P3S, charge -4, SMILES CC(C)(COP(=O)([O-])OP(=O)([O-])OC[C@H]1O[C@@H](N2C=NC3=C2N=CN=C3N)[C@H](O)[C@@H]1OP(=O)([O-])[O-])[C@@H](O)C(=O)NCCC(=O)NCCS
- 3-oxo-5,6-didehydrosuberyl-CoA (MNXM735195; chebi:63255), C29H39N7O20P3S, charge -5, SMILES CC(C)(COP(=O)([O-])OP(=O)([O-])OC[C@H]1O[C@@H](N2C=NC3=C2N=CN=C3N)[C@H](O)[C@@H]1OP(=O)([O-])[O-])[C@@H](O)C(=O)NCCC(=O)NCCSC(=O)CC(=O)CC=CCC(=O)[O-]
EC numbers: 2.3.1.223 (3-oxo-5,6-didehydrosuberyl-CoA thiolase)

The same reaction in each source database:
- KEGG R09839 (2,3-didehydroadipoyl-CoA:acetyl-CoA C-didehydroadipoyltransferase (double bond migration)): 3-Oxo-5,6-dehydrosuberyl-CoA + CoA <=> 5-Carboxy-2-pentenoyl-CoA + Acetyl-CoA
- MetaCyc RXN0-6512: (2E)-5-carboxy-2-pentenoyl-CoA + acetyl-CoA <= 3-oxo-5,6-didehydrosuberyl-CoA + coenzyme A
- ModelSEED rxn42291: Acetyl-CoA + trans-2,3-dehydroadipyl-coA = CoA + 3-Oxo-5,6-dehydrosuberyl-CoA
